luteolin + ATP + H2O = luteolin 3'-O-phosphate + AMP + phosphate + 3 H(+)
Rhea reaction RHEA:87915

Left side:
- luteolin [luteolin-7-olate]: CHEBI:57545; formula C15H9O6, charge -1; SMILES O=c1cc(-c2ccc(O)c(O)c2)oc2cc([O-])cc(O)c12
- ATP [ATP(4−)]: CHEBI:30616; formula C10H12N5O13P3, charge -4; SMILES Nc1ncnc2c1ncn2[C@@H]1O[C@H](COP(=O)([O-])OP(=O)([O-])OP(=O)([O-])[O-])[C@@H](O)[C@H]1O
- H2O [water]: CHEBI:15377; formula H2O, charge 0; SMILES O
Right side:
- luteolin 3'-O-phosphate [luteolin 3'-O-phosphate(4-)]: CHEBI:747508; formula C15H7O9P, charge -4
- AMP [adenosine 5'-monophosphate(2−)]: CHEBI:456215; formula C10H12N5O7P, charge -2; SMILES Nc1ncnc2c1ncn2[C@@H]1O[C@H](COP(=O)([O-])[O-])[C@@H](O)[C@H]1O
- phosphate [hydrogenphosphate]: CHEBI:43474; formula HO4P, charge -2; SMILES O=P([O-])([O-])O
- 3 x H(+) [hydron]: CHEBI:15378; formula H, charge 1; SMILES [H+]
Status: approved, chemically balanced.
Cross-references: MetaCyc RXN-25714
Comment: Published in: Hsu, C., Tsai, H.Y., Chen, S.D., Chang, C.F. and Su, N.W. Molecular insights into a promiscuous dikinase catalyzing monophosphorylation of structurally diverse natural polyphenols. ACS Catalysis 15 (2025) 13179–13191. DOI:10.1021/acscatal.5c03147

Literature: PMID:36084586
